bis(2-chloroethyl)ethylamine
Homo sapiens, Comparative Toxicogenomics Database, MeSH C121482

Bis(2-chloroethyl)ethylamine results in increased activity of protein:
- TRPA1 (PMID 36693442)

Interactions in context:
- TRPA1 protein results in increased susceptibility to bis(2-chloroethyl)ethylamine (PMID 36693442)

Effects on cell and tissue processes:
- [TRPA1 protein results in increased susceptibility to bis(2-chloroethyl)ethylamine] which results in decreased cellular metabolic process, in HEK293 Cells (PMID 36693442)
